Ortholog: tumor necrosis factor ligand superfamily member 13
KEGG ortholog K05475
Symbol: TNFSF13, APRIL, CD256

## Pathways
- Cytokine-cytokine receptor interaction (map04060)
- Intestinal immune network for IgA production (map04672)
- Rheumatoid arthritis (map05323)

## Functional classification
- KEGG Orthology (KO) > Brite Hierarchies > Protein families: genetic information processing > Messenger RNA biogenesis
- KEGG Orthology (KO) > Brite Hierarchies > Protein families: signaling and cellular processes > Cytokines and neuropeptides
- KEGG Orthology (KO) > Brite Hierarchies > Protein families: signaling and cellular processes > CD molecules
- Messenger RNA biogenesis > Eukaryotic type > mRNA surveillance and transport factors > Transport factors > Ran-mediated transport factors
- Cytokines and neuropeptides > Cytokines > Tumor necrosis fators
- CD molecules > Proteins

## Genes in model organisms
- Homo sapiens (human): TNFSF13
- Mus musculus (house mouse): Tnfsf13
- Rattus norvegicus (rat): Tnfsf13
- Danio rerio (zebrafish): tnfsf13

## Cross-references
- GO: 0005164

## References
- Hahne M et al. APRIL, a new ligand of the tumor necrosis factor family, stimulates tumor cell growth. J Exp Med 188:1185-90 (1998) PMID:9743536
- Yu G et al. APRIL and TALL-I and receptors BCMA and TACI: system for regulating humoral immunity. Nat Immunol 1:252-6 (2000) doi:10.1038/79802
